Glycan: (GalNAc)2 (GlcNAc)4 (Man)3 (S)2 (Asn)1
KEGG glycan G04014

## Properties
Mass: 1865.7 (Asn)
Composition: (GalNAc)2 (GlcNAc)4 (Man)3 (S)2 (Asn)1

## Cross-references
CCSD
GlyTouCan: G60837AI
JCGGDB: JCGG-STR010634
